YNCO0018W (SGD:S000006676)
Organism: Saccharomyces cerevisiae S288C
Type: Gene Ontology causal activity model

Annotated activities:
- YNCO0018W acts in translational elongation [PMID 9023104]
- YNCO0018W has triplet codon-amino acid adaptor activity [PMID 9023104]
Other statements:
- YNCO0018W (located in cytosol) [PMID 9023104]